Organism: Clostridium beijerinckii (strain ATCC 51743 / NCIMB 8052) (Clostridium acetobutylicum)

Member: Thiazole synthase, gene thiG (Cbei_1519), UniProt A6LTL5, EC 2.8.1.10
  [ThiS sulfur-carrier protein]-C-terminal-Gly-aminoethanethioate + 2-iminoacetate + 1-deoxy-D-xylulose 5-phosphate = [ThiS sulfur-carrier protein]-C-terminal Gly-Gly + 2-[(2R,5Z)-2-carboxy-4-methylthiazol-5(2H)-ylidene]ethyl phosphate + 2 H2O + H(+) [RHEA:26297]
  Location: Cytoplasm
  Function: Catalyzes the rearrangement of 1-deoxy-D-xylulose 5-phosphate (DXP) to produce the thiazole phosphate moiety of thiamine. Sulfur is provided by the thiocarboxylate moiety of the carrier protein ThiS. In vitro, sulfur can be provided by H(2)S.
  Evidence for the pathway: by sequence model

Sub-pathway: 4-methyl-5-(2-phosphoethyl)-thiazole from 5-(2-hydroxyethyl)-4-methylthiazole
Step 1 of 1: Hydroxyethylthiazole kinase, gene thiM (Cbei_4488), UniProt A6M1W7, EC 2.7.1.50
  5-(2-hydroxyethyl)-4-methylthiazole + ATP = 4-methyl-5-(2-phosphooxyethyl)-thiazole + ADP + H(+) [RHEA:24212]
  Cofactors: Mg(2+)
  Evidence for the pathway: by sequence model

Sub-pathway: thiamine phosphate from 4-amino-2-methyl-5-diphosphomethylpyrimidine and 4-methyl-5-(2-phosphoethyl)-thiazole
Step 1 of 1: Thiamine-phosphate synthase, gene thiE (Cbei_4487), UniProt A6M1W6, EC 2.5.1.3
  2-[(2R,5Z)-2-carboxy-4-methylthiazol-5(2H)-ylidene]ethyl phosphate + 4-amino-2-methyl-5-(diphosphooxymethyl)pyrimidine + 2 H(+) = thiamine phosphate + CO2 + diphosphate [RHEA:47844]
  2-(2-carboxy-4-methylthiazol-5-yl)ethyl phosphate + 4-amino-2-methyl-5-(diphosphooxymethyl)pyrimidine + 2 H(+) = thiamine phosphate + CO2 + diphosphate [RHEA:47848]
  4-methyl-5-(2-phosphooxyethyl)-thiazole + 4-amino-2-methyl-5-(diphosphooxymethyl)pyrimidine + H(+) = thiamine phosphate + diphosphate [RHEA:22328]
  Cofactors: Mg(2+)
  Evidence for the pathway: by sequence model

Pathway: thiamine diphosphate biosynthesis (cofactor biosynthesis) in Clostridium beijerinckii (strain ATCC 51743 / NCIMB 8052) (Clostridium acetobutylicum).
